MNXR131537: glutathione transferase

Reaction: DCNB (3,4-Dichloronitrobenzene) (MNXM165415) + glutathione (MNXM490899) = S-(2-Chloro-4-nitrophenyl)glutathione (MNXM169030) + chloride (MNXM735978)
Mass and charge balanced.
Compounds:
- DCNB (3,4-Dichloronitrobenzene) (MNXM165415; envipathM:d817c31c-d879-44c8-913d-2963d42f8203/compound/82434d39-53f3-4265-9af7-67311bf0c482), C6H3Cl2NO2, charge 0, SMILES O=[N+]([O-])C1=CC=C(Cl)C(Cl)=C1
- glutathione (MNXM490899; chebi:57925), C10H16N3O6S, charge -1, SMILES [NH3+][C@@H](CCC(=O)N[C@@H](CS)C(=O)NCC(=O)[O-])C(=O)[O-]
- S-(2-Chloro-4-nitrophenyl)glutathione (MNXM169030; sabiorkM:28042), C16H19ClN4O8S, charge 0, SMILES N[C@@H](CCC(=O)N(CC(=O)O)C(=O)[C@@H](N)CSC1=C(Cl)C=C([N+](=O)[O-])C=C1)C(=O)O
- chloride (MNXM735978; chebi:17996), Cl, charge -1, SMILES [Cl-]
EC numbers: 2.5.1.18 (glutathione transferase)

The same reaction in each source database:
- SABIO-RK 12846: Reduced glutathione + 1,2-Dichloro-4-nitrobenzene = HCl + S-(2-Chloro-4-nitrophenyl)glutathione
